Type: protein
Organism: Homo sapiens

Curated causal relations that act on it:
1. HOXC11 (Homeobox protein Hox-C11) increases the expression of [this protein] by transcriptional regulation.
  Evidence (PMID 17488478; Homo sapiens): HOXC6 and HOXC11 increase transcription of S100beta gene in BrdU-induced in vitro differentiation of GOTO neuroblastoma cells into Schwannian cells.
2. HOXC6 (Homeobox protein Hox-C6) increases the expression of [this protein] by transcriptional regulation.
  Evidence (PMID 17488478; Homo sapiens, GOTO cell): HOXC6 and HOXC11 increase transcription of S100beta gene in BrdU-induced in vitro differentiation of GOTO neuroblastoma cells into Schwannian cells.

Regulated entity: S100B
Identifier: P04271
Protein name: Protein S100-B